Subunit: CALM1
Organism: Homo sapiens

Complexes listed under this subunit:
- CALM1, FAS [PDB; PDB:3ewt]
- CALM1, SELL [PDB; PDB:2lgf]
- CALM1, SNCA [PDB; PDB:2m55]
- CALM1, PCP4 [PDB; PDB:2n77]
- NGFR, CALM1 [PDB; PDB:3ewv]
- CALM1, MYLK2 [PDB; PDB:2lv6]
- CALM1, GRIN1 [PDB; PDB:3bya]
- CALM1, ITPKA [PDB; PDB:4upu]
- KCNQ3, CALM1 [PDB; PDB:5j03]
- CALM1, TRPV5 [PDB; PDB:5oeo]
- CALM1, SCN2A [PDB; PDB:6but]
- CALM1, MARCKS [PDB; PDB:1iwq]
- CALM1, ATP2B4 [PDB; PDB:2kne]
- CALM1, CKB x2 [PDB; PDB:7bf1]
- CKM x2, CALM1 [PDB; PDB:7bf2]
- CALM1, CACNA1S [PDB; PDB:2vay]
- CALM1, SLC9A1 x2 [PDB; PDB:6zbi]
- CALM1, IQSEC1 x2 [PDB; PDB:7vmb]
- MYO1C x2, CALM1 x2 [PDB; PDB:4byf]
- CALM1 x4, MYO10 x2 [PDB; PDB:5i0i]
- CALM1 x2, AKAP5 x2 [PDB; PDB:5nin]
- CALM1, SCN5A, FGF13 [PDB; PDB:4dck]
- CALM1, FGF12, SCN5A [PDB; PDB:4jq0]
- CALM1, PHKA1, PHKG1 [PDB; PDB:8xyb]
- CALM1, DRC9 [PDB; PDB:4lzx, PDB:4m1l]
- CALM1, MYLK [PDB; PDB:5jth, PDB:5jqa]
- CALM1, CNGB1 [PDB; PDB:8dgh, PDB:8dgk]
- CALM1, IL12B, DAPK1, IL23A [PDB; PDB:8oe4]
- CALM1 x2, FGF13 x2, SCN2A x2 [PDB; PDB:4jpz]
- CALM1 x4, KCNQ5 x4 [PDB; PDB:6b8q, PDB:9j38]
- CALM1, NOS3 [PDB; PDB:2n8j, PDB:2ll7, PDB:2mg5]
- CALM1, RYR2 [PDB; PDB:7kl5, PDB:6y4p, PDB:6y4o]
- CALM1, DAPK1 [PDB; PDB:2x0g, PDB:1yr5, PDB:2y4v]
- CALM1, TRPV6 x4 [PDB; PDB:9cuk, PDB:9cui, PDB:6e2f]
- CALM1 x4, NOS2 x4 [PDB; PDB:3hr4, PDB:5tp6, PDB:2ll6]
- CALM1 x2, UBR4 x2, KCMF1 x2 [PDB; PDB:9d9z, PDB:9nwe]
- CALM1 x4, DAPK2 x4 [PDB; PDB:1zuz, PDB:6paw, PDB:1wrz]
- CALM1 x5, SCN5A x5 [PDB; PDB:4ovn, PDB:5dbr, PDB:4djc]
- CALM1 x4, KCNQ1 x4, KCNE3 x4 [PDB; PDB:6v00, PDB:6v01]
- CALM1 x2, CAMK2D x2 [PDB; PDB:2wel, PDB:7zrp, PDB:7zrq]
- CALM1, KCNN2 [PDB; PDB:5v03, PDB:5wc5, PDB:5v02, PDB:5wbx]
- TGM2-HD-CALM1 complex: TGM2, HTT, P62158 [CORUM; PMID 14985437]
- CALM1 x4, PHKA1 x4, PHKG1 x4, PHKB x4 [PDB; PDB:8jfk, PDB:8xya]
- CALM1 x2, PPP3CA x2 [PDB; PDB:4q5u, PDB:2w73, PDB:2r28, PDB:2jzi]
- CALM1-FKBP38-BCL2 complex: BCL2, P62158, FKBP8 [CORUM; PMID 15990872]
- NALF1, CALM1, NALCN, UNC80, UNC79 [PDB; PDB:7sx4, PDB:7sx3, PDB:7wji]
- CALM1-KCNQ4(splice variant 1) complex: KCNQ4, P62158 [CORUM; PMID 26515070]
- Phosphorylase kinase complex: PHKA1, P62158, PHKG1, PHKB [CORUM; PMID 22964223]
- CALM1 x4, KCNQ4 x4 [PDB; PDB:6n5w, PDB:6b8p, PDB:6b8n, PDB:6b8l, PDB:4gow, PDB:6b8m]
- EEF2K x2, CALM1 x2 [PDB; PDB:8fny, PDB:5j8h, PDB:8fo6, PDB:8gm5, PDB:8gm4, PDB:7shq]
- CALM1 x4, FKBP1B x4, RYR2 x4 [PDB; PDB:7u9t, PDB:8uxm, PDB:7ua3, PDB:7ua4, PDB:8uxl]
- SERCA2a-alphaKAP-CaM-CaMKII complex: ATP2A2, KPNA1, P62158, CAMK2A [CORUM; PMID 19671701]
- CALM1 x2 [PDB; PDB:4bw8, PDB:7vus, PDB:7vuu, PDB:3ucw, PDB:7vut, PDB:7vur, PDB:3uct, PDB:6dah]
- KCNN4 x4, CALM1 x4 [PDB; PDB:9o53, PDB:6cnn, PDB:6cno, PDB:9o5o, PDB:9o48, PDB:9o51, PDB:6cnm]
- CALM1 x2, KCNQ1 x2 [PDB; PDB:7vvd, PDB:7vvh, PDB:8sik, PDB:8sim, PDB:7vuo, PDB:4umo, PDB:6uzz, PDB:4v0c]
- KCNQ2 x4, CALM1 x4 [PDB; PDB:8j01, PDB:8j05, PDB:6feg, PDB:8j00, PDB:6feh, PDB:8j03, PDB:8j04, PDB:9ixz]
- CALM1 x4, FKBP1B x4 [PDB; PDB:6x33, PDB:6x36, PDB:6jiu, PDB:6x35, PDB:6jiy, PDB:6ji8, PDB:6x32, PDB:6jrs]
- CALM1 x3, CACNA1C x3 [PDB; PDB:7l8v, PDB:2f3y, PDB:6daf, PDB:3g43, PDB:6dae, PDB:6dad, PDB:6u3d, PDB:2f3z]
- A0A669KB38, CFAP90 x2, ODAD3 x5, CFAP73, CIMIP2C x7, CFAP144 x2, CIMIP2B x13, E9PG32, PIERCE2 x3, DNALI1 x10, DRC4 x2, CALM1, CETN2, NME5 x4, DNAJB13 x4, DYNLT1 x4, TUBB4B x289, CFAP210 x3, SPA17 x4, CFAP184, CFAP100, CCDC40 x2, DNAL1 x3, PIERCE1 x2, EFHC2 x7, DRC5, EFHC1 x6, ODAD2 x4, CFAP276 x6, CFAP58 x2, RSPH4A x8, CFAP126 x7, DNAI4, CFAP95 x2, CFAP141 x2, DRC8 x4, CFAP161 x4, CYB5D1 x2, MORN3, DNAI7, CFAP299, CFAP77 x8, TUBA1A x285, CFAP91, RSPH3 x4, DRC11, NME9 x3, DNAI3, DRC2, PPIL6 x2, DRC7, LRRC34, CFAP107 x2, CFAP52 x6, RIBC1 x3, EFHB x3, IQUB, TTC29, CFAP43 x2, MNS1 x3, CFAP61, CFAP251, ENKUR x7, DNAH3, DNAH5 x4, DYNLRB2 x4, DYNLT2B x4, DNAH7 x2, RSPH1 x8, TEKT1 x8, ROPN1L x4, DRC10, SPACA9 x13, DYDC2 x4, ODAD1 x5, CFAP53 x3, PACRG x11, DRC1, CFAP57 x2, CFAP44 x2, ODAD4 x4, SPAG8 x3, DNAH6, DNAI2 x4, DRC3, DRC9, ZMYND12, CFAP263, RSPH9 x8, RIBC2 x3, CFAP68 x2, CLXN x4, DYNLRB1 x4, DNAH9 x4, DNAH2, DNAH1, CCDC39 x2, RSPH14 x2, DNAI1 x4, TEKT2 x8, CFAP45 x7, NME7 x4, CFAP20 x13 [PDB; PDB:8j07]